Target: HIRA
Organism: Homo sapiens
Identifier: P54198
Protein name: Protein HIRA

Regulation collected from pathway and interaction resources:
- CDK2 (Cyclin-dependent kinase 2) activates HIRA [HPRD, HPRD-phos, PhosphoPoint, PhosphoSite, RLIMS-P, SIGNOR, dbPTM, iPTMnet, phosphoELM; PMID 11238922, 19413330, 20068231]
- AKT1 (RAC-alpha serine/threonine-protein kinase) activates HIRA [SIGNOR; PMID 27515126]
- CCNE2+CDK2 complex activates HIRA [SIGNOR; PMID 11238922]
- FOXP3 (Forkhead box protein P3) regulates transcription of HIRA [HTRIdb; PMID 20554955]
- Phosphorylation at Thr555 by CDK2 [HPRD, KEA, PhosphoSite, RLIMS-P, SIGNOR, dbPTM, phosphoELM; PMID 11238922, 19413330]; CCNE2 [SIGNOR; PMID 11238922]
- Phosphorylation at Thr583 by CDK2 [HPRD, PhosphoSite, phosphoELM]
- Phosphorylation at Ser584 by CDK2 [HPRD, PhosphoSite, phosphoELM]
- Phosphorylation at Thr586 by CDK2 [HPRD, PhosphoSite, phosphoELM]
- Phosphorylation at Thr588 by CDK2 [PhosphoSite]
- Phosphorylation at Ser687 by CDK2 [HPRD, KEA, PhosphoSite, phosphoELM; PMID 11238922, 20068231]
- Binding partners, no direction known: ASF1A [BioGRID, DIP, HINT, HPRD, IntAct, Lit-BM-17; PMID 18378699, 16980972, 15621527, 19029251, 26496610, 33961781, 17242207, 21414300]; ASF1B [DIP, HINT, IntAct, Lit-BM-17; PMID 16980972, 33961781, 26527279]; CCNA2 [HPRD, LMPID; PMID 11238922]; H2BC12 [Lit-BM-17, MPPI; PMID 9710638]; H3-3B [BioGRID, HINT, HPRD; PMID 20211137, 19410545, 24209620, 33961781, 9731536]; HIRIP3 [HPRD, MPPI; PMID 9710638]; NFU1 [HPRD, MPPI; PMID 11342215]; UBN1 [HINT, IntAct; PMID 19029251, 22401310, 33961781]; UPF1 [HPRD, SPIKE; PMID 15231747]

Intercellular roles and location: intracellular